Target: CNOT9
Organism: Homo sapiens
Identifier: Q92600
Protein name: CCR4-NOT transcription complex subunit 9

Regulation collected from pathway and interaction resources:
- E2F4 (Transcription factor E2F4) inhibits CNOT9 [ACSN, SPIKE; PMID 16135806, 18319725]
- MAP3K3 (Mitogen-activated protein kinase kinase kinase 3) acts on CNOT9 [PhosphoPoint, SPIKE; PMID 14743216, 17145710]
- AR (Androgen receptor) regulates transcription of CNOT9 [HTRIdb; PMID 20610535]
- E2F4 (Transcription factor E2F4) regulates transcription of CNOT9 [ARACNe-GTEx, HTRIdb, PAZAR, ReMap, DoRothEA confidence B; PMID 17531812]
- Binding partners, no direction known: CNOT1 [HINT, Lit-BM-17; PMID 24768538, 24768540, 26496610, 29255063]; GADD45B [HINT, HuRI; PMID 33961781]; TOB1 [IntAct, SPIKE; PMID 18377426]

Intercellular roles and location: intracellular